DDX31 (DEAD (Asp-Glu-Ala-Asp) box polypeptide 31)
Signalling relations curated in SPIKE. Organism: Homo sapiens.

- Upstream: MYC activates (+) DDX31 by transcription regulation. MYC putative target genes [Zeller 2006, PMID 17093053]